Gene activities in the calcium signaling pathway
Identification of Alternatively-Activated Pathways between Primary Breast Cancer and Liver Metastatic Cancer Using Microarray Data. Limei Wang, et al. Genes (Basel). 2019 Oct;10(10):753. PMC6826985, F6

Possible Homo sapiens genes, matched automatically to the figure's text: MCU, PLN, CAV2, CAV3, CD38, BCR, APLN
